VAMP3: innate immunity interactions
Curated in InnateDB. Organism: Homo sapiens.

Complex of 5 interactors (physical association). anti bait coimmunoprecipitation, blood platelet, PMID 25244094
IKBKG interacts with VAMP3 (physical association). protein array, PMID 20098747